Relations of Homo sapiens VARS2 in HumanCyc, through Pathway Commons
The pairs below are inferred automatically from reactions and complexes. Any citations are for those, not for the pair itself.

VARS2 catalyses a step that follows the step catalysed by SLC6A18 [PMID 19478081].
VARS2 catalyses a step that precedes the step catalysed by AK1; AK2; AK3 [PMID 218813, 15779907]; AK4; AK5 [PMID 10215863]; AK7; AK8; AMPD1; AMPD2 [PMID 7646062, 15646034]; AMPD3; NT5C1A [PMID 8967393, 11133996]; NT5C1B; NT5C2; NT5C3A; NT5E.